gamma-Linolenic Acid
Homo sapiens, Comparative Toxicogenomics Database, MeSH D017965

Gamma-Linolenic Acid results in increased expression of mRNA:
- AKR1C1, AKR1C4, ASAH1, CLTA, FTH1, GRK5, HEXB, MT1G, MT1L, PLIN2, PTGR1, S100P, SLC3A2, ST13, TXN, TXNRD1 (PMID 20664735)
- GCLC, HMOX1, PTGS2 (PMID 17092368)

Gamma-Linolenic Acid results in decreased expression of mRNA:
- APOH, H2AC6, KYNU, MMP11, PCNA, PDLIM1, SKP2, TFF3 (PMID 20664735)

Gamma-Linolenic Acid results in decreased expression of protein:
- CCNA2, CCNE1, CDK1, JUNB, MAPK3, MYC (PMID 15318936)
- TNF (PMID 9415022)

Gamma-Linolenic Acid results in increased activity of protein:
- CASP3 (PMID 16857180)
- GCLC (PMID 17092368)

Gamma-Linolenic Acid results in increased expression of protein:
- HMOX1 (PMID 20664735)

Gamma-Linolenic Acid affects the expression of protein:
- IL2 (PMID 9415022)

Interactions in context:
- gamma-Linolenic Acid inhibits the reaction [Metribolone results in increased activity of AR protein] (PMID 18324785)
- [gamma-Linolenic Acid co-treated with Iodine co-treated with Selenium] results in increased expression of and results in increased localization of CLDN5 protein (PMID 16514648)
- [gamma-Linolenic Acid co-treated with Iodine] results in increased expression of and results in increased localization of CLDN5 protein (PMID 16514648)
- gamma-Linolenic Acid results in increased expression of and results in increased localization of CLDN5 protein (PMID 16514648)
- [Selenium co-treated with gamma-Linolenic Acid] results in increased expression of and results in increased localization of CLDN5 protein (PMID 16514648)
- [gamma-Linolenic Acid co-treated with Iodine co-treated with Selenium] results in increased expression of and results in increased localization of OCLN protein (PMID 16514648)
- [gamma-Linolenic Acid co-treated with Iodine] results in increased expression of and results in increased localization of OCLN protein (PMID 16514648)
- gamma-Linolenic Acid results in increased expression of and results in increased localization of OCLN protein (PMID 16514648)
- [Selenium co-treated with gamma-Linolenic Acid] results in increased expression of and results in increased localization of OCLN protein (PMID 16514648)
- gamma-Linolenic Acid binds to and results in increased activity of PPARA protein (PMID 10403814)
- gamma-Linolenic Acid binds to and results in increased activity of PPARG protein (PMID 15318936)
- [gamma-Linolenic Acid co-treated with Iodine co-treated with Selenium] results in increased expression of and results in increased localization of TJP1 protein (PMID 16514648)

Effects on cell and tissue processes:
- gamma-Linolenic Acid promotes the reaction [Paclitaxel results in increased cell death], in Breast, Cell Line, Tumor (PMID 21063783)
- gamma-Linolenic Acid promotes the reaction [Vinorelbine results in increased cell death], in Breast, Cell Line, Tumor (PMID 21063783)
- gamma-Linolenic Acid results in increased cell death, in Breast, Cell Line, Tumor (PMID 21063783)
- [[Vehicle Emissions results in increased abundance of Air Pollutants] which affects cellular metabolic process] which affects the abundance of gamma-Linolenic Acid, in Lung (PMID 37141245)
- [Pesticides results in increased positive regulation of fatty acid biosynthetic process] which results in increased abundance of gamma-Linolenic Acid, in Liver (PMID 27203212)
